ABLIM2: pathway-derived functional interactions
Reactome functional interaction network. Organism: Homo sapiens.

- ABLIM2 is functionally linked, without direction, to [same complex, shared input] DCC, DOCK1, FYN, NCK1, NTN1, PTK2, RAC1, SRC, TRIO.